A drug

## Properties
  Formula: C22H22F3N
  Exact mass: 357.1704
  Mol weight: 357.41

## Efficacy
  Antihypercalcemia, Antihyperparathyroidism, Calcium sensing receptor allosteric modulator

## Targets
  CASR

## Pathways of the targets
  NOD-like receptor signaling pathway (hsa04621)
  Parathyroid hormone synthesis, secretion and action (hsa04928)

## Metabolism
  Enzyme: CYP3A4

## Interactions
  CYP inhibition: CYP2D6

## Class
  Metabolizing enzyme substrate
  DG01633  CYP3A/CYP3A4 substrate
  DG02913  CYP3A4 substrate
  Metabolizing enzyme inhibitor
  DG01645  CYP2D6 inhibitor

This drug is Cinacalcet (USAN).
KEGG drug D03504

## Classification
  Anatomical Therapeutic Chemical (ATC) classification > H SYSTEMIC HORMONAL PREPARATIONS, EXCL. SEX HORMONES AND INSULINS > H05 CALCIUM HOMEOSTASIS > H05B ANTI-PARATHYROID AGENTS > H05BX Other anti-parathyroid agents > H05BX01 Cinacalcet
  Drug groups > Metabolizing enzyme substrate > DG01633  CYP3A/CYP3A4 substrate > DG02913  CYP3A4 substrate > DG00513  Cinacalcet
  Drug groups > Metabolizing enzyme inhibitor > DG01645  CYP2D6 inhibitor > DG00513  Cinacalcet
  Target-based classification of drugs > G Protein-coupled receptors > Metabotropic glutamate receptor family > Calcium-sensing > CASR
  Drug metabolizing enzymes and transporters [br08309.html] > Drug metabolizing enzymes

## Comment
  Treatment of hyperparathyroidism and related disorders, such as hypercalcemia (reduction of PTH secretion through modulation of calcium ion receptors on parathyroid cells)
  ATC code: H05BX01
  Chemical structure group: DG00513
  Product (DG00513): D03505<JP/US>

## Cross-references
  CAS: 226256-56-0
  PubChem: 17397638
  PDB-CCD: YP4[PDBj]
  LigandBox: D03504
  NIKKAJI: J1.645.239D
